# Cowberry leaf
KEGG drug D09235

[Properties]
Source: Vaccinium vitis-idaea

[Efficacy]
Diuretic

[Classification]
Risk category of Japanese OTC drugs > Second-class OTC drugs > Crude drugs > Cowberry leaf
Risk category of Japanese OTC drugs > Third-class OTC drugs > Crude drugs > Cowberry leaf
Crude drugs > Dicot plants: asterids > Ericaceae (heath family)

[Comment]
Ericaceae (heath family) Vaccinium vitis-idaea leaf

[Cross-references]
PubChem: 96025915
